Pathway: XMP biosynthesis via salvage pathway
Organism: Escherichia coli O139:H28 (strain E24377A / ETEC)

Class: Purine metabolism

Sub-pathway: XMP from xanthine
Step 1 of 1: Xanthine-guanine phosphoribosyltransferase, gene gpt (EcE24377A_0270), UniProt A7ZHZ7, EC 2.4.2.-, 2.4.2.22
  guanine + 5-phospho-alpha-D-ribose 1-diphosphate => GMP + diphosphate [RHEA:25424]
  xanthine + 5-phospho-alpha-D-ribose 1-diphosphate => XMP + diphosphate [RHEA:10800]
  hypoxanthine + 5-phospho-alpha-D-ribose 1-diphosphate => IMP + diphosphate [RHEA:17973]
  Cofactors: Mg(2+)
  Location: Cell inner membrane; Peripheral membrane protein
  Function: Purine salvage pathway enzyme that catalyzes the transfer of the ribosyl-5-phosphate group from 5-phospho-alpha-D-ribose 1-diphosphate (PRPP) to the N9 position of the 6-oxopurines guanine and xanthine to form the corresponding ribonucleotides GMP (guanosine 5'-monophosphate) and XMP (xanthosine 5'-monophosphate), with the release of PPi. To a lesser extent, also acts on hypoxanthine.
  Evidence for the pathway: by sequence model
